Reaction: CO2 + indole = H(+) + indole-3-carboxylate
Mass and charge balanced.
Compounds:
- CO2 (MNXM13; chebi:16526), CO2, charge 0, SMILES O=C=O
- indole (MNXM735090; chebi:16881), C8H7N, charge 0, SMILES C1=CC2=C(C=C1)NC=C2
- H(+) (MNXM1; mnx:PROTON), H, charge 1, SMILES [H+]
- indole-3-carboxylate (MNXM4016; chebi:62448), C9H6NO2, charge -1, SMILES O=C([O-])C1=CNC2=C1C=CC=C2

The same reaction in each source database:
- KEGG: Indole-3-carboxylate <=> Indole + CO2
- MetaCyc: indole-3-carboxylate + H+ <=> indole + CO2
- Rhea: indole-3-carboxylate + H(+) = indole + CO2
- ModelSEED: H+ + Indole-3-carboxylate = CO2 + indol

Names: indole-3-carboxylate carboxy-lyase; R09488; indole-3-carboxylate decarboxylase
EC numbers: 4.1.1.92 (indole-3-carboxylate decarboxylase)
Source identifiers: KEGG R09488, MetaCyc RXN-12341, Rhea 31015, ModelSEED rxn16330
MetaNetX MNXR112910
